Curated chemical-gene interactions, Comparative Toxicogenomics Database
Organism: Homo sapiens

The compound results in increased expression of mRNA:
- BAK1, BBC3, CASP10, CASP3, CASP8, CASP9, CDKN1A, CYP2C9, FADD, FAS, TP53, WEE1 (PMID 31271762)

The compound results in increased expression of protein:
- BAK1, CASP3, CASP8, CASP9, CDKN1A, FAS, TP53 (PMID 31271762)

The compound results in decreased expression of mRNA:
- BCL2L1, BIRC5, CCNB1, CDK1 (PMID 31271762)

The compound results in decreased expression of protein:
- BCL2L1, CCNB1, CDK1 (PMID 31271762)

Interactions in context:
- benzyloxycarbonyl-isoleucyl-glutamyl-threonyl-aspartic acid fluoromethyl ketone inhibits the reaction [the compound results in increased expression of CASP3 protein] (PMID 31271762)
- benzyloxycarbonyl-leucyl-glutamyl-histidyl-aspartic acid fluoromethyl ketone inhibits the reaction [the compound results in increased expression of CASP3 protein] (PMID 31271762)
- benzyloxycarbonyl-isoleucyl-glutamyl-threonyl-aspartic acid fluoromethyl ketone inhibits the reaction [the compound results in increased expression of CASP8 protein] (PMID 31271762)
- benzyloxycarbonyl-leucyl-glutamyl-histidyl-aspartic acid fluoromethyl ketone inhibits the reaction [the compound results in increased expression of CASP9 protein] (PMID 31271762)

Effects on cell and tissue processes:
- the compound results in increased apoptotic process, in HeLa Cells (PMID 31271762)
- the compound affects cellular metabolic process, in Endometrium, Cell Line, Tumor (PMID 33359023)
- the compound results in decreased cellular metabolic process, in HeLa Cells (PMID 31271762)
- [the compound results in increased negative regulation of mitotic cell cycle] which results in decreased G0 to G1 transition, in HeLa Cells (PMID 31271762)
- [the compound results in increased negative regulation of mitotic cell cycle] which results in increased G2/M transition of mitotic cell cycle, in HeLa Cells (PMID 31271762)
- the compound results in increased negative regulation of mitotic cell cycle, in HeLa Cells (PMID 31271762)
- the compound results in increased reactive oxygen species biosynthetic process, in HeLa Cells, Intracellular Space (PMID 31271762)

Compound: methyl protodioscin (MeSH C425324)
